Pathway: tRNA-queuosine biosynthesis
Organism: Prosthecochloris aestuarii (strain DSM 271 / SK 413)

Class: tRNA modification

Member: NADPH-dependent 7-cyano-7-deazaguanine reductase, gene queF (Paes_0514), UniProt B4S5H3, EC 1.7.1.13
  7-aminomethyl-7-carbaguanine + 2 NADP(+) = 7-cyano-7-carbaguanine + 2 NADPH + 3 H(+) [RHEA:13409]
  Location: Cytoplasm
  Function: Catalyzes the NADPH-dependent reduction of 7-cyano-7-deazaguanine (preQ0) to 7-aminomethyl-7-deazaguanine (preQ1).
  Evidence for the pathway: by sequence model
